2-keto-3-deoxygluconokinase (2-dehydro-3-deoxygluconokinase, kdgK, UniProt P37647)

Organism: Escherichia coli K-12
EC: 2.7.1.45

Function
Involved in phosphotransferase activity, alcohol group as acceptor. ATP + 2-dehydro-3-deoxy-D-gluconate = ADP + 6- phospho-2-dehydro-3-deoxy-D-gluconate.

Reactions catalysed
2-Keto-3-deoxy-D-gluconic acid + Adenosine triphosphate => Hydrogen Ion + 2-Keto-3-deoxy-6-phosphogluconic acid + Adenosine diphosphate